SCG5 (Homo sapiens): relations recorded in Comparative Toxicogenomics Database
This database curates links between chemicals and genes. Its gene-to-gene pairs are inferred by rule, often only because both genes are linked to the same chemical, so the cited papers may not show a direct effect.

SCG5 has its expression controlled by PPARA [PMID 19710929]; TGFB1 [PMID 30165855].
SCG5 is affected by 17beta-estradiol [PMID 30165855]; 2,2',4,4',5,5'-hexachlorobiphenyl [PMID 23146750]; 2,3,7,8-tetrachlorodibenzodioxine [PMID 16611356, 22298810]; 2-palmitoylglycerol [PMID 37199045]; 3,3',4,4',5-pentachlorobiphenyl [PMID 21703328, 29947894]; 3,4-dichloroaniline [PMID 24172598]; 5-aza-2'-deoxycytidine [PMID 17334394]; Arsenic [PMID 32525701]; Copper [PMID 20971185]; aflatoxin B1 [PMID 30157460]; benzo[a]pyrene [PMID 20106945, 22228805, 22316170, 30157460]; benzo[a]pyrene diol epoxide I [PMID 20382639]; bis(2-ethylhexyl) phthalate [PMID 31163220]; butanal [PMID 26079696]; cadmium dichloride [PMID 26472689]; carbamazepine [PMID 25979313]; chloropicrin [PMID 26352163]; cisplatin [PMID 27392435]; cyclosporin A [PMID 20106945, 27989131]; diallyl trisulfide [PMID 34995734]; diuron [PMID 24172598]; formaldehyde [PMID 12679049, 27664576, 28937961]; hydroquinone [PMID 31256213]; malathion [PMID 37047231]; methylarsonous acid [PMID 23487506].
SCG5 is affected by methylisothiazolinone [PMID 31629900]; paracetamol [PMID 25064622, 26690555, 29067470, 33387578]; perfluorononanoic acid [PMID 32588087]; pirinixic acid [PMID 19710929]; quercetin [PMID 21632981]; silicon dioxide [PMID 25351596, 25895662]; sodium arsenite [PMID 29301061, 37682722]; sunitinib [PMID 31533062]; taurine [PMID 16579726]; temozolomide [PMID 31758290]; tert-butyl hydroperoxide [PMID 15336504]; urethane [PMID 28818685]; valproic acid [PMID 23179753, 25064622, 25979313, 29154799]; zoledronic acid [PMID 24714768].